Reaction: D-mannonate + NADP(+) = H(+) + keto-D-fructuronate + NADPH
Mass and charge balanced.

The same reaction in each source database:
- MetaCyc: D-mannonate + NADP+ <= D-fructuronate + NADPH + H+
- ModelSEED: NADP + D-Mannonate = NADPH + H+ + FRUCTURONATE

Names: D-fructuronate reductase (NADPH)
EC numbers: 1.1.1
Source identifiers: MetaCyc RXN-14368, ModelSEED rxn46339
MetaNetX MNXR118642
